MNXR172312: reaction in the MetaNetX namespace

Reaction: Val-p-nitroanilide + H2O = L-valine + 4-nitroaniline
Not balanced or not checked.
EC numbers: 3.4.11

The same reaction in each source database:
- SABIO-RK 14448: H2O + Val-p-nitroanilide = 4-Nitroaniline + Valine
